phosphite (cpd39849) in ModelSEED biochemistry

formula H2O3P, charge -1; SMILES O=[PH]([O-])O; InChIKey ABLZXFCXXLZCGV-UHFFFAOYSA-M

Synonyms: H3PO3; P(OH)3; [P(OH)3]; phosphorige Saeure; phosphorous acid; trihydrogen trioxophosphate(3-); trihydroxidophosphorus; trioxophosphoric(3-) acid

ChEBI 36361

Formed in:
- H2O [inside] + ATP [inside] + phosphite [outside] => ADP [inside] + Phosphate [inside] + H+ [inside] + phosphite [inside] (rxn52729)